# GRIA2
Type: protein
Organism: Homo sapiens
Identifier: P42262
Protein name: Glutamate receptor 2

Curated causal relations that act on it:
PICK1 (PRKCA-binding protein) up-regulates the activity of GRIA2 by binding.
  Evidence (PMID 25784538; Chlorocebus aethiops, COS-7 cell): RAB39B directs GluA2 trafficking in neurons. GTP-bound RAB39B interacts with PICK1. In line with evidence that PICK1 can dimerize, the structural model suggests that dimerization of PICK1 is a prerequisite for simultaneous recognition of both RAB39B and GluA2 each by one of the PICK1 molecules in the PICK1 dimer (Fig. 6a–c). The existence of such complex is supported by our co-immunoprecipitation experiments shown above.

SHANK3 (SH3 and multiple ankyrin repeat domains protein 3) up-regulates the quantity of GRIA2 by binding.
  Evidence (PMID 28179641; Homo sapiens, neuron): SHANK proteins are 'master' scaffolding proteins that tether and organize intermediate scaffolding proteins. They are located at excitatory synapses, where they are crucial for proper synaptic development and function. SAPAP proteins subsequently bind to the PDZ domain of members of the SHANK protein family. SHANK proteins then bind to the actin cytoskeleton and to Homer protein, which in turn interacts with mGluRs. Through these extended links, PSD95, SAPAP, SHANK and Homer proteins form a quaternary complex that brings together mGluR and NMDAR complexes in the PSD (FIG. 3).

glutamic acid (small molecule) up-regulates the activity of GRIA2 by chemical activation.
  Evidence (PMID 30825796; Homo sapiens): In the mammalian brain the majority of fast excitatory neurotransmission is carried out by α-amino-3-hydroxy-5-methyl-4-isoxazole propionic acid (AMPA)-sensitive ionotropic glutamate receptors located within the post-synaptic density of glutamatergic synapses

IQSEC2 (IQ motif and SEC7 domain-containing protein 2) up-regulates the quantity of GRIA2 by relocalization.
  Evidence (PMID 27009485; Homo sapiens, brain): BRAG1 increases the synaptic recycling pool of AMPARs.these data suggest that the BRAG1 enhancement of AMPAR transmission is mediated by the increased expression of the recycling pool of synaptic GluA2/3 receptors.

PTPN5 (Tyrosine-protein phosphatase non-receptor type 5) down-regulates the activity of GRIA2 by dephosphorylation.
  Evidence (PMID 21883219; Homo sapiens): One study showed that stimulation of the metabotrophic glutamate receptor mGluR5 leads to a STEP mediated tyrosine dephosphorylation of GluA2 and internalization of GluA1 and GluA2, although the tyrosine residue on GluA2 that is dephosphorylated by STEP remains unidentified.

MECP2 (Methyl-CpG-binding protein 2) represses the expression of GRIA2 by transcriptional regulation.
  Evidence (PMID 22262897; Rattus norvegicus): Bicuculline treatment also leads to an increase in the levels of the transcriptional repressor MeCP2, which binds to the GluR2 promoter along with the corepressors HDAC1 and mSin3A.

PRKCA (Protein kinase C alpha type) acts, with unknown effect, on GRIA2 by phosphorylation at Ser717 (GVARVRKsKGKYAYL), Ser683 (TKEFFRRsKIAVFDK), Ser880 (YNVYGIEsVKI).
  Evidence (PMID 8848293; in vitro): Only two peptides containing Ser-662 and Ser-696 were found to be efficiently phosphorylated by protein kinase C (PKC). The peptide including Ser-696 was also phosphorylated by protein kinase G (PKG).
  Evidence (PMID 10501226; Homo sapiens, HEK-293 cell): Here, we show that the C terminus of GluR2 of the alpha-amino-3-hydroxy-5-methylisoxazole-4-propionate (AMPA) receptor is phosphorylated by protein kinase C and that serine-880 is the major phosphorylation site. This phosphorylation also occurs in human embryonic kidney (HEK) cells by addition of 12-O-tetradecanoylphorbol 13-acetate.